Pathway: oxidative phosphorylation
Organism: Saccharomyces cerevisiae (strain ATCC 204508 / S288c) (Baker's yeast)

Class: Energy metabolism

Member: Cytochrome c oxidase subunit 1, gene COX1 (Q0045), UniProt P00401, EC 7.1.1.9
  4 Fe(II)-[cytochrome c] + O2 + 8 H(+)(in) => 4 Fe(III)-[cytochrome c] + 2 H2O + 4 H(+)(out) [RHEA:11436] PMID:30598554
  Cofactors: heme, Cu cation
  Location: Mitochondrion inner membrane; Multi-pass membrane protein
  Function: Component of the cytochrome c oxidase, the last enzyme in the mitochondrial electron transport chain which drives oxidative phosphorylation. The respiratory chain contains 3 multisubunit complexes succinate dehydrogenase (complex II, CII), ubiquinol-cytochrome c oxidoreductase (cytochrome b-c1 complex, complex III, CIII) and cytochrome c oxidase (complex IV, CIV), that cooperate to transfer electrons derived from NADH and succinate to molecular oxygen, creating an electrochemical gradient over the inner membrane that drives transmembrane transport and the ATP synthase. Cytochrome c oxidase is the component of the respiratory chain that catalyzes the reduction of oxygen to water. Electrons originating from reduced cytochrome c in the intermembrane space (IMS) are transferred via the dinuclear copper A center (CU(A)) of COX2 and heme A of COX1 to the active site in COX1, a binuclear center (BNC) formed by heme A3 and copper B (CU(B)). The BNC reduces molecular oxygen to 2 water molecules using 4 electrons from cytochrome c in the IMS and 4 protons from the mitochondrial matrix (Probable). COX1 is a catalytic core subunit containing heme A and the active site BNC with heme A3 and the copper atom CU(B) (PubMed:30598554).
Member: Cytochrome c oxidase subunit 12, mitochondrial, gene COX12 (YLR038C), UniProt Q01519
  Location: Mitochondrion inner membrane; Peripheral membrane protein; Intermembrane side
  Function: Component of the cytochrome c oxidase, the last enzyme in the mitochondrial electron transport chain which drives oxidative phosphorylation. The respiratory chain contains 3 multisubunit complexes succinate dehydrogenase (complex II, CII), ubiquinol-cytochrome c oxidoreductase (cytochrome b-c1 complex, complex III, CIII) and cytochrome c oxidase (complex IV, CIV), that cooperate to transfer electrons derived from NADH and succinate to molecular oxygen, creating an electrochemical gradient over the inner membrane that drives transmembrane transport and the ATP synthase. Cytochrome c oxidase is the component of the respiratory chain that catalyzes the reduction of oxygen to water. Electrons originating from reduced cytochrome c in the intermembrane space (IMS) are transferred via the dinuclear copper A center (CU(A)) of COX2 and heme A of COX1 to the active site in COX1, a binuclear center (BNC) formed by heme A3 and copper B (CU(B)). The BNC reduces molecular oxygen to 2 water molecules unsing 4 electrons from cytochrome c in the IMS and 4 protons from the mitochondrial matrix.
Member: Cytochrome c oxidase subunit 13, mitochondrial, gene COX13 (YGL191W), UniProt P32799
  Location: Mitochondrion inner membrane; Single-pass membrane protein
  Function: Component of the cytochrome c oxidase, the last enzyme in the mitochondrial electron transport chain which drives oxidative phosphorylation. The respiratory chain contains 3 multisubunit complexes succinate dehydrogenase (complex II, CII), ubiquinol-cytochrome c oxidoreductase (cytochrome b-c1 complex, complex III, CIII) and cytochrome c oxidase (complex IV, CIV), that cooperate to transfer electrons derived from NADH and succinate to molecular oxygen, creating an electrochemical gradient over the inner membrane that drives transmembrane transport and the ATP synthase. Cytochrome c oxidase is the component of the respiratory chain that catalyzes the reduction of oxygen to water. Electrons originating from reduced cytochrome c in the intermembrane space (IMS) are transferred via the dinuclear copper A center (CU(A)) of COX2 and heme A of COX1 to the active site in COX1, a binuclear center (BNC) formed by heme A3 and copper B (CU(B)). The BNC reduces molecular oxygen to 2 water molecules using 4 electrons from cytochrome c in the IMS and 4 protons from the mitochondrial matrix.
Member: Cytochrome c oxidase subunit 4, mitochondrial, gene COX4 (YGL187C), UniProt P04037
  Location: Mitochondrion inner membrane; Peripheral membrane protein; Matrix side
  Function: Component of the cytochrome c oxidase, the last enzyme in the mitochondrial electron transport chain which drives oxidative phosphorylation. The respiratory chain contains 3 multisubunit complexes succinate dehydrogenase (complex II, CII), ubiquinol-cytochrome c oxidoreductase (cytochrome b-c1 complex, complex III, CIII) and cytochrome c oxidase (complex IV, CIV), that cooperate to transfer electrons derived from NADH and succinate to molecular oxygen, creating an electrochemical gradient over the inner membrane that drives transmembrane transport and the ATP synthase. Cytochrome c oxidase is the component of the respiratory chain that catalyzes the reduction of oxygen to water. Electrons originating from reduced cytochrome c in the intermembrane space (IMS) are transferred via the dinuclear copper A center (CU(A)) of COX2 and heme A of COX1 to the active site in COX1, a binuclear center (BNC) formed by heme A3 and copper B (CU(B)). The BNC reduces molecular oxygen to 2 water molecules using 4 electrons from cytochrome c in the IMS and 4 protons from the mitochondrial matrix.
Member: Cytochrome c oxidase subunit 5A, mitochondrial, gene COX5A (YNL052W), UniProt P00424
  Location: Mitochondrion inner membrane; Single-pass membrane protein
  Function: Component of the cytochrome c oxidase, the last enzyme in the mitochondrial electron transport chain which drives oxidative phosphorylation. The respiratory chain contains 3 multisubunit complexes succinate dehydrogenase (complex II, CII), ubiquinol-cytochrome c oxidoreductase (cytochrome b-c1 complex, complex III, CIII) and cytochrome c oxidase (complex IV, CIV), that cooperate to transfer electrons derived from NADH and succinate to molecular oxygen, creating an electrochemical gradient over the inner membrane that drives transmembrane transport and the ATP synthase. Cytochrome c oxidase is the component of the respiratory chain that catalyzes the reduction of oxygen to water. Electrons originating from reduced cytochrome c in the intermembrane space (IMS) are transferred via the dinuclear copper A center (CU(A)) of COX2 and heme A of COX1 to the active site in COX1, a binuclear center (BNC) formed by heme A3 and copper B (CU(B)). The BNC reduces molecular oxygen to 2 water molecules using 4 electrons from cytochrome c in the IMS and 4 protons from the mitochondrial matrix.
Member: Cytochrome c oxidase subunit 5B, mitochondrial, gene COX5B (YIL111W), UniProt P00425
  Location: Mitochondrion inner membrane; Single-pass membrane protein
  Function: Component of the cytochrome c oxidase, the last enzyme in the mitochondrial electron transport chain which drives oxidative phosphorylation. The respiratory chain contains 3 multisubunit complexes succinate dehydrogenase (complex II, CII), ubiquinol-cytochrome c oxidoreductase (cytochrome b-c1 complex, complex III, CIII) and cytochrome c oxidase (complex IV, CIV), that cooperate to transfer electrons derived from NADH and succinate to molecular oxygen, creating an electrochemical gradient over the inner membrane that drives transmembrane transport and the ATP synthase. Cytochrome c oxidase is the component of the respiratory chain that catalyzes the reduction of oxygen to water. Electrons originating from reduced cytochrome c in the intermembrane space (IMS) are transferred via the dinuclear copper A center (CU(A)) of COX2 and heme A of COX1 to the active site in COX1, a binuclear center (BNC) formed by heme A3 and copper B (CU(B)). The BNC reduces molecular oxygen to 2 water molecules using 4 electrons from cytochrome c in the IMS and 4 protons from the mitochondrial matrix.
Member: Cytochrome c oxidase subunit 6, mitochondrial, gene COX6 (YHR051W), UniProt P00427
  Location: Mitochondrion inner membrane; Peripheral membrane protein; Matrix side
  Function: Component of the cytochrome c oxidase, the last enzyme in the mitochondrial electron transport chain which drives oxidative phosphorylation. The respiratory chain contains 3 multisubunit complexes succinate dehydrogenase (complex II, CII), ubiquinol-cytochrome c oxidoreductase (cytochrome b-c1 complex, complex III, CIII) and cytochrome c oxidase (complex IV, CIV), that cooperate to transfer electrons derived from NADH and succinate to molecular oxygen, creating an electrochemical gradient over the inner membrane that drives transmembrane transport and the ATP synthase. Cytochrome c oxidase is the component of the respiratory chain that catalyzes the reduction of oxygen to water. Electrons originating from reduced cytochrome c in the intermembrane space (IMS) are transferred via the dinuclear copper A center (CU(A)) of COX2 and heme A of COX1 to the active site in COX1, a binuclear center (BNC) formed by heme A3 and copper B (CU(B)). The BNC reduces molecular oxygen to 2 water molecules using 4 electrons from cytochrome c in the IMS and 4 protons from the mitochondrial matrix (Probable). COX6 may stabilize the region of CIV at the interface with CIII, supporting a role in formation or stability of the CIII(2)IV(2) SC (PubMed:30598554).
Member: Cytochrome c oxidase subunit 7, mitochondrial, gene COX7 (YMR256C), UniProt P10174
  Location: Mitochondrion inner membrane; Single-pass membrane protein
  Function: Component of the cytochrome c oxidase, the last enzyme in the mitochondrial electron transport chain which drives oxidative phosphorylation. The respiratory chain contains 3 multisubunit complexes succinate dehydrogenase (complex II, CII), ubiquinol-cytochrome c oxidoreductase (cytochrome b-c1 complex, complex III, CIII) and cytochrome c oxidase (complex IV, CIV), that cooperate to transfer electrons derived from NADH and succinate to molecular oxygen, creating an electrochemical gradient over the inner membrane that drives transmembrane transport and the ATP synthase. Cytochrome c oxidase is the component of the respiratory chain that catalyzes the reduction of oxygen to water. Electrons originating from reduced cytochrome c in the intermembrane space (IMS) are transferred via the dinuclear copper A center (CU(A)) of COX2 and heme A of COX1 to the active site in COX1, a binuclear center (BNC) formed by heme A3 and copper B (CU(B)). The BNC reduces molecular oxygen to 2 water molecules using 4 electrons from cytochrome c in the IMS and 4 protons from the mitochondrial matrix.
Member: Cytochrome c oxidase subunit 8, mitochondrial, gene COX8 (YLR395C), UniProt P04039
  Location: Mitochondrion inner membrane; Single-pass membrane protein
  Function: Component of the cytochrome c oxidase, the last enzyme in the mitochondrial electron transport chain which drives oxidative phosphorylation. The respiratory chain contains 3 multisubunit complexes succinate dehydrogenase (complex II, CII), ubiquinol-cytochrome c oxidoreductase (cytochrome b-c1 complex, complex III, CIII) and cytochrome c oxidase (complex IV, CIV), that cooperate to transfer electrons derived from NADH and succinate to molecular oxygen, creating an electrochemical gradient over the inner membrane that drives transmembrane transport and the ATP synthase. Cytochrome c oxidase is the component of the respiratory chain that catalyzes the reduction of oxygen to water. Electrons originating from reduced cytochrome c in the intermembrane space (IMS) are transferred via the dinuclear copper A center (CU(A)) of COX2 and heme A of COX1 to the active site in COX1, a binuclear center (BNC) formed by heme A3 and copper B (CU(B)). The BNC reduces molecular oxygen to 2 water molecules using 4 electrons from cytochrome c in the IMS and 4 protons from the mitochondrial matrix.
Member: Cytochrome c oxidase subunit 9, mitochondrial, gene COX9 (YDL067C), UniProt P07255
  Location: Mitochondrion inner membrane; Single-pass membrane protein
  Function: Component of the cytochrome c oxidase, the last enzyme in the mitochondrial electron transport chain which drives oxidative phosphorylation. The respiratory chain contains 3 multisubunit complexes succinate dehydrogenase (complex II, CII), ubiquinol-cytochrome c oxidoreductase (cytochrome b-c1 complex, complex III, CIII) and cytochrome c oxidase (complex IV, CIV), that cooperate to transfer electrons derived from NADH and succinate to molecular oxygen, creating an electrochemical gradient over the inner membrane that drives transmembrane transport and the ATP synthase. Cytochrome c oxidase is the component of the respiratory chain that catalyzes the reduction of oxygen to water. Electrons originating from reduced cytochrome c in the intermembrane space (IMS) are transferred via the dinuclear copper A center (CU(A)) of COX2 and heme A of COX1 to the active site in COX1, a binuclear center (BNC) formed by heme A3 and copper B (CU(B)). The BNC reduces molecular oxygen to 2 water molecules using 4 electrons from cytochrome c in the IMS and 4 protons from the mitochondrial matrix.
